Serine Proteinase Inhibitors
Homo sapiens, Comparative Toxicogenomics Database, MeSH D015842

Serine Proteinase Inhibitors results in decreased activity of protein:
- FAP (PMID 26797127)

Interactions in context:
- Serine Proteinase Inhibitors inhibits the reaction [FAP protein results in increased cleavage of FGF21 protein] (PMID 26797127)
